Organism: Escherichia coli O157:H7

Member: Phosphoheptose isomerase, gene gmhA (Z0280), UniProt P63225, EC 5.3.1.28
  2 D-sedoheptulose 7-phosphate = D-glycero-alpha-D-manno-heptose 7-phosphate + D-glycero-beta-D-manno-heptose 7-phosphate [RHEA:27489]
  Cofactors: Zn(2+)
  Location: Cytoplasm
Member: D-glycero-beta-D-manno-heptose-1,7-bisphosphate 7-phosphatase, gene gmhB (Z0212), UniProt P63229, EC 3.1.3.82
  D-glycero-beta-D-manno-heptose 1,7-bisphosphate + H2O = D-glycero-beta-D-manno-heptose 1-phosphate + phosphate [RHEA:28518]
  Cofactors: Mg(2+), Zn(2+)
  Location: Cytoplasm
Member: ADP-L-glycero-D-manno-heptose-6-epimerase, gene hldD (Z5046), UniProt P67911, EC 5.1.3.20
  ADP-D-glycero-beta-D-manno-heptose = ADP-L-glycero-beta-D-manno-heptose [RHEA:17577]
  Cofactors: NADP(+)
Member: Bifunctional protein HldE, gene hldE (Z4405), UniProt Q7AAQ7, EC 2.7.1.167, 2.7.7.70
  D-glycero-beta-D-manno-heptose 7-phosphate + ATP = D-glycero-beta-D-manno-heptose 1,7-bisphosphate + ADP + H(+) [RHEA:27473]
  D-glycero-beta-D-manno-heptose 1-phosphate + ATP + H(+) = ADP-D-glycero-beta-D-manno-heptose + diphosphate [RHEA:27465]
Member: 3-deoxy-D-manno-octulosonic acid transferase, gene waaA (Z5057), UniProt P0AC77, EC 2.4.99.12, 2.4.99.13
  lipid IVA (E. coli) + CMP-3-deoxy-beta-D-manno-octulosonate = alpha-Kdo-(2->6)-lipid IVA (E. coli) + CMP + H(+) [RHEA:28066]
  alpha-Kdo-(2->6)-lipid IVA (E. coli) + CMP-3-deoxy-beta-D-manno-octulosonate = alpha-Kdo-(2->4)-alpha-Kdo-(2->6)-lipid IVA (E. coli) + CMP + H(+) [RHEA:28062]
  Location: Cell inner membrane; Single-pass membrane protein; Cytoplasmic side
  Function: Involved in lipopolysaccharide (LPS) biosynthesis. Catalyzes the transfer of two 3-deoxy-D-manno-octulosonate (Kdo) residues from CMP-Kdo to lipid IV(A), the tetraacyldisaccharide-1,4'-bisphosphate precursor of lipid A.

Pathway: LPS core biosynthesis (bacterial outer membrane biogenesis) in Escherichia coli O157:H7.
